Class: enzyme

Ligands:
1. Approved drug: dordaviprone (allosteric modulator, activation; human; PMID 33142238)
2. compound 16z [PMID: 35609303] (activator, activation; pEC50 6.7; human; PMID 35609303)

Target: caseinolytic mitochondrial matrix peptidase proteolytic subunit
Family: AAA ATPases
Genes: human CLPP; mouse Clpp; rat Clpp